MNXR162447: Ribulose-bisphosphate carboxylase

Reaction: 100 D-Ribulose 1,5-bisphosphate + 99 CO2 + O2 + 99 H2O = 2-phosphoglycolate + 199 (2R)-3-phosphoglycerate
Not balanced or not checked.

The same reaction in each source database:
- BiGG RBPCcx (Ribulose-bisphosphate carboxylase): 0.01 2-Phosphoglycolate + 2 H+ + 1.99 3-Phospho-D-glycerate = 0.99 H2O H2O + D-Ribulose 1,5-bisphosphate + 0.99 CO2 CO2 + 0.01 O2 O2
